HTRA2: pathway-derived functional interactions
Reactome functional interaction network. Organism: Homo sapiens.

- HTRA2 acts on [catalysis] APP.
- HTRA2 is functionally linked, without direction, to [same complex, shared input] NDUFA13.